Galactose metabolism in Roseiflexus sp. (strain RS-1)

Class: Carbohydrate metabolism

Member: Galactokinase, gene galK (RoseRS_3819), UniProt A5UZX0, EC 2.7.1.6
  alpha-D-galactose + ATP = alpha-D-galactose 1-phosphate + ADP + H(+) [RHEA:13553]
  Location: Cytoplasm
  Evidence for the pathway: by sequence model
